Metabolic management of microenvironment acidity in glioblastoma
Metabolic management of microenvironment acidity in glioblastoma. Thomas N. Seyfried, et al. Front Oncol. 2022;12:968351. PMC9428719, F3

Origin and management of microenvironment acidity in GBM. (A) Glucose and glutamine are the primary energy metabolites necessary for driving rapid GBM growth. Glucose is the metabolic fuel necessary for nearly all brain functions under normal physiological conditions and is the major source of carbons for biomass synthesis through the glycolytic and pentose phosphate pathways in tumor cells. Tumor cells metabolize glutamine to glutamate, which is then metabolized to alpha-ketoglutarate. Significant energy is generated from the succinyl CoA ligase reaction (substrate level phosphorylation) in the glutaminolysis pathway using alpha-ketoglutarate-derived succinyl CoA as substrate (see ). In contrast to extracranial tissues, where glutamine is the most available amino acid, glutamine is tightly regulated in the brain through its involvement in the glutamate-glutamine cycle of neurotransmission (, , ). Glutamate is a major excitatory neurotransmitter that must be cleared rapidly following synaptic release in order to prevent excitotoxic damage to neurons (, –). Glial cells possess transporters for the clearance of extracellular glutamate, which is then metabolized to glutamine for delivery back to neurons. Neurons metabolize the glutamine to glutamate, which is then repackaged into synaptic vesicles for synaptic release (). This cycle maintains low extracellular levels of both glutamate and glutamine in the normal neural parenchyma. Disruption of the cycle can provide neoplastic GBM cells access to glutamine. Besides serving as a metabolic fuel for the neoplastic tumor cells, glutamine is also an important fuel for cells of myeloid linage, which include macrophages, monocytes, microglia, and especially the invasive mesenchymal cells in GBM (, , –). In contrast to the proliferative GBM stem cells, the neoplastic GBM mesenchymal cells are thought to be derived from microglia or from microglia-stem cell fusion hybrids, which would have immuno-suppressive properties (, ). As long as GBM cells have access to glucose and glutamine, the tumor will grow and acidify the microenvironment making long-term management difficult. The current treatments for GBM (radiation and TMZ chemotherapy) will further increase glucose and glutamine availability, creating an unnecessary metabolic storm that will enhance microenvironment acidification and rapid tumor recurrence. The red hue is indicative of the inflammation and acidification of the tumor microenvironment (see text for further details). (B) The simultaneous restriction of glucose and glutamine, while elevating non-fermentable, anti-inflammatory ketone bodies, will reduce acidification, restore the pH balance of the microenvironment, and growth arrest or kill most of the neoplastic cells (–). RAC, reactive astrocytes; TAM, tumor-associated macrophages; Gln, glutamine; Glu, glutamate. These images were modified from that in ().
